BioModels BIOMD0000000287: Passos2010_DNAdamage_CellularSenescence

Organism: Homo sapiens
Publication: PMID 20160708
Annotated as: KEGG ko05200, GO:0090398, GO:0006974

This is the model described in: Feedback between p21 and reactive oxygen production is necessary for cell senescence.
Passos JF, Nelson G, Wang C, Richter T, Simillion C, Proctor CJ, Miwa S, Olijslagers S, Hallinan J, Wipat A, Saretzki G, Rudolph KL, Kirkwood TB, von Zglinicki T. ;Mol Sys Biol2010;6:347. Epub 2010 Feb 16. PMID:20160708 doi:10.1038/msb.2010.5;
Abstract:
Cellular senescence--the permanent arrest of cycling in normally proliferating cells such as fibroblasts--contributes both to age-related loss of mammalian tissue homeostasis and acts as a tumour suppressor mechanism. The pathways leading to establishment of senescence are proving to be more complex than was previously envisaged. Combining in-silico interactome analysis and functional target gene inhibition, stochastic modelling and live cell microscopy, we show here that there exists a dynamic feedback loop that is triggered by a DNA damage response (DDR) and, which after a delay of several days, locks the cell into an actively maintained state of 'deep' cellular senescence. The essential feature of the loop is that long-term activation of the checkpoint gene CDKN1A (p21) induces mitochondrial dysfunction and production of reactive oxygen species (ROS) through serial signalling through GADD45-MAPK14(p38MAPK)-GRB2-TGFBR2-TGFbeta. These ROS in turn replenish short-lived DNA damage foci and maintain an ongoing DDR. We show that this loop is both necessary and sufficient for the stability of growth arrest during the establishment of the senescent phenotype.

Compartments: cell (size 1) GO:0005623

Species
- Mdm2: initial 5; UniProt Q00987 MDM2
- p53: initial 5; UniProt P04637 TP53
- Mdm2_p53: initial 95; UniProt Q00987 MDM2; UniProt P04637 TP53
- Mdm2_mRNA: initial 10; UniProt Q00987 MDM2
- p53_mRNA: initial 10; UniProt P04637 TP53
- ATMA: initial 0; UniProt Q13315 ATM
- ATMI: initial 200; UniProt Q13315 ATM
- p21: initial 0; UniProt P38936 CDKN1A
- p21_mRNA: initial 1; UniProt P38936 CDKN1A
- p21step1: initial 0; UniProt P38936 CDKN1A
- p21step2: initial 0; UniProt P38936 CDKN1A
- p53_P: initial 0; UniProt P04637 TP53
- Mdm2_P: initial 0; UniProt Q00987 MDM2
- p21_basal: initial 7; UniProt P38936 CDKN1A
- p38: initial 100; UniProt Q16539 MAPK14
- p38_P: initial 0; UniProt Q16539 MAPK14
- GADD45: initial 0; UniProt P24522 GADD45A; UniProt O75293 GADD45B; UniProt O95257 GADD45G
- IR: initial 0
- damDNA: initial 0; CHEBI:16991
- ROS: initial 0; CHEBI:26523
- basalROS: initial 10; CHEBI:26523
- Sink: initial 1; fixed
- Source: initial 1; fixed

Reactions
1. p53mRNASynthesis (transcription): Source => p53_mRNA
   rate = ksynp53mRNA * Source
   GO:0006351
2. p53mRNADegradation (degradation): p53_mRNA => Sink
   rate = kdegp53mRNA * p53_mRNA
   GO:0009056
3. Mdm2Synthesis (translation): Mdm2_mRNA => Mdm2_mRNA + Mdm2
   rate = ksynMdm2 * Mdm2_mRNA
   GO:0006412
4. Mdm2mRNASynthesis1 (transcription): p53 => p53 + Mdm2_mRNA
   rate = ksynMdm2mRNA * p53
   GO:0006351
5. Mdm2mRNASynthesis2 (transcription): p53_P => p53_P + Mdm2_mRNA
   rate = ksynMdm2mRNA * p53_P
   GO:0006351
6. Mdm2mRNADegradation (degradation): Mdm2_mRNA => Sink
   rate = kdegMdm2mRNA * Mdm2_mRNA
   GO:0009056
7. Mdm2Degradation (degradation): Mdm2 => Sink
   rate = kdegMdm2 * Mdm2
   GO:0009056
8. p53Synthesis (translation): p53_mRNA => p53 + p53_mRNA
   rate = ksynp53 * p53_mRNA
   GO:0006412
9. p53Degradation (degradation): Mdm2_p53 => Mdm2
   rate = kdegp53 * Mdm2_p53
   GO:0009056
10. p53Mdm2IndepDegradation1 (degradation): p53_P => Sink
   rate = kdegp53mdm2ind * p53_P
   GO:0009056
11. p53Mdm2IndepDegradation2 (degradation): p53 => Sink
   rate = kdegp53mdm2ind * p53
   GO:0009056
12. P53_Mdm2Binding (protein complex formation): p53 + Mdm2 => Mdm2_p53
   rate = kbinMdm2p53 * p53 * Mdm2
   GO:0006461
13. P53_Mdm2Release (dissociation): Mdm2_p53 => p53 + Mdm2
   rate = krelMdm2p53 * Mdm2_p53
   GO:0043241
14. DNAdamage: IR => IR + damDNA
   rate = kdam * IR
   GO:0006950
15. DNArepair (degradation): damDNA => Sink
   rate = krepair * damDNA
   GO:0006281
16. ATMactivation (biochemical reaction): damDNA + ATMI => damDNA + ATMA
   rate = kactATM * damDNA * ATMI
   GO:0006974
17. p53phoshorylation (phosphorylation): p53 + ATMA => p53_P + ATMA
   rate = kphosp53 * p53 * ATMA
   GO:0016310
18. p53dephosorylation (phosphorylation): p53_P => p53
   rate = kdephosp53 * p53_P
   GO:0016310
19. Mdm2phoshorylation (phosphorylation): Mdm2 + ATMA => Mdm2_P + ATMA
   rate = kphosMdm2 * Mdm2 * ATMA
   GO:0016310
20. Mdm2dephosorylation (dephosphorylation): Mdm2_P => Mdm2
   rate = kdephosMdm2 * Mdm2_P
   GO:0016311
21. Mdm2Pdegradation (degradation): Mdm2_P => Sink
   rate = kdegATMMdm2 * Mdm2_P
   GO:0009056
22. ATMInactivation (biochemical reaction): ATMA => ATMI
   rate = kinactATM * ATMA
   GO:0006464
23. p21mRNASynthesis1 (transcription): p53 => p53 + p21_mRNA
   rate = ksynp21mRNAp53 * p53
   GO:0006351
24. p21mRNASynthesis2 (transcription): p53_P => p53_P + p21_mRNA
   rate = ksynp21mRNAp53P * p53_P
   GO:0006351
25. p21mRNADegradation (degradation): p21_mRNA => Sink
   rate = kdegp21mRNA * p21_mRNA
   GO:0009056
26. p21Synthesis1 (translation): p21_mRNA => p21_mRNA + p21step1
   rate = ksynp21step1 * p21_mRNA
   GO:0006412
27. p21Synthesis2 (translation): p21step1 => p21step2
   rate = ksynp21step2 * p21step1
   GO:0006412
28. p21Synthesis3 (translation): p21step2 => p21
   rate = ksynp21step3 * p21step2
   GO:0006412
29. p21degradation (degradation): p21 => Sink
   rate = kdegp21 * p21
   GO:0009056
30. GADD45activation2 (biochemical reaction): p21 => p21 + GADD45
   rate = kGADD45 * p21
   GO:0006412
31. GADD45degradation (degradation): GADD45 => Sink
   rate = kdegGADD45 * GADD45
   GO:0009056
32. p38activation (biochemical reaction): p38 + GADD45 => p38_P + GADD45
   rate = kphosp38 * p38 * GADD45
   GO:0006464
33. p38inactivation (biochemical reaction): p38_P => p38
   rate = kdephosp38 * p38_P
   GO:0006464
34. ROSgenerationP38 (production): p38_P => p38_P + ROS
   rate = kgenROSp38 * p38_P * kp38ROS
   GO:0052064
35. ROSremoval (degradation): ROS => Sink
   rate = kremROS * ROS
   GO:0009056
36. ROSDNAdamage (biochemical reaction): ROS => ROS + damDNA
   rate = kdamROS * ROS
   GO:0034614
37. basalROSDNAdamage (biochemical reaction): basalROS => basalROS + damDNA
   rate = kdamBasalROS * basalROS
   GO:0034614

Parameters
ksynMdm2 = 0.000495; kdegMdm2 = 0.000433; ksynp53 = 0.006; kdegp53 = 0.000825; kdegp53mdm2ind = 8.25e-07; kbinMdm2p53 = 0.001155; krelMdm2p53 = 1.155e-06; ksynMdm2mRNA = 0.0001; kdegMdm2mRNA = 0.0001; kactATM = 2e-05; kdegATMMdm2 = 0.0004; kinactATM = 0.0005
kphosp53 = 0.006; kdephosp53 = 0.5; kphosMdm2 = 2; kdephosMdm2 = 0.5; kphosp38 = 0.008; kdephosp38 = 0.1; kdam = 0.007; krepair = 6e-05; kGADD45 = 4e-06; kdegGADD45 = 1e-05; ksynp53mRNA = 0.001; kdegp53mRNA = 0.0001
ksynp21mRNAp53P = 6e-06; ksynp21mRNAp53 = 6e-08; kdegp21mRNA = 2.4e-05; ksynp21step1 = 0.0004; ksynp21step2 = 4e-05; ksynp21step3 = 4e-05; kdegp21 = 0.00019; kremROS = 0.000383; kgenROSp38 = 0.00045; kdamROS = 1e-05; kdamBasalROS = 1e-09; kp38ROS = 1

Events
- stressCell: when time >= 172800, set IR = 200
- stopStress: when time >= 172860, set IR = 0
- stopp38ROS: when time >= 691200, set kp38ROS = 0.6